MNXR174628: Mg2+-ATPase

Reaction: H(+) [side 1] + ADP [side 1] + PC(20:0/18:3(9Z,12Z,15Z)) [side 2] + phosphate [side 1] = ATP [side 1] + PC(20:0/18:3(9Z,12Z,15Z)) [side 1] + H2O [side 1]
Mass and charge balanced. Transport between compartments.
Compounds:
- H(+) (MNXM1; mnx:PROTON), H, charge 1, SMILES [H+]
- ADP (MNXM40333; chebi:456216), C10H12N5O10P2, charge -3, SMILES NC1=NC=NC2=C1N=CN2[C@@H]1O[C@H](COP(=O)([O-])OP(=O)([O-])[O-])[C@@H](O)[C@H]1O
- PC(20:0/18:3(9Z,12Z,15Z)) (MNXM69975; chebi:89377), C46H86NO8P, charge 0, SMILES CC/C=C\C/C=C\C/C=C\CCCCCCCC(=O)O[C@H](COC(=O)CCCCCCCCCCCCCCCCCCC)COP(=O)([O-])OCC[N+](C)(C)C
- phosphate (MNXM9; chebi:43474), HO4P, charge -2, SMILES [H]OP(=O)([O-])[O-]
- ATP (MNXM3; chebi:30616), C10H12N5O13P3, charge -4, SMILES NC1=NC=NC2=C1N=CN2[C@@H]1O[C@H](COP(=O)([O-])OP(=O)([O-])OP(=O)([O-])[O-])[C@@H](O)[C@H]1O
- H2O (WATER; mnx:WATER), H2O, charge 0, SMILES [H]O[H]
EC numbers: 3.6.3.1 (Transferred entry: 7.6.2.1)

The same reaction in each source database:
- ModelSEED rxn18301 (Mg2+-ATPase; 3.6.3.1-RXN.ce.metaexp.CPD-8373_CPD-8373; ATP phosphohydrolase (phospholipid-flipping); aminophospholipid-transporting ATPase; flippase; phospholipid-translocating ATPase): H2O [inside] + ATP [inside] + 1-20:0-2-18:3-phosphatidylcholine [inside] = ADP [inside] + Phosphate [inside] + H+ [inside] + 1-20:0-2-18:3-phosphatidylcholine [outside]
